KLF16: pathway-derived functional interactions
Reactome functional interaction network. Organism: Homo sapiens.

- KLF16 inhibits (-) and is acted on by [activation, inhibition] MYF5, MYF6, MYOD1, MYOG, RARA, RXRA, TCF3.
- KLF16 is acted on by [activation] SP1.
- KLF16 is acted on by [expression control] EGR1, ZBTB7A.
- KLF16 is functionally linked, without direction, to [same reaction] EP300, HELLS, MYCN, SMAD3, SMAD4.